2-methylcitrate cycle II (MetaCyc pathway; reactions matched in BKMS-react)

1. (2S,3R)-3-hydroxybutane-1,2,3-tricarboxylate = succinate + pyruvate
   enzyme: isocitrate lyase (EC 4.1.3.1) [Saccharomyces cerevisiae S288C ICL1; Escherichia coli K-12 aceA; Arabidopsis thaliana ICL]; Methylisocitrate lyase (EC 4.1.3.30) [Saccharomyces cerevisiae S288C ICL1, ICL2; Escherichia coli K-12 prpB]
   note: natural substrates
   ids: KEGG R00409; MetaCyc METHYLISOCITRATE-LYASE-RXN; SABIO-RK 866; BRENDA BR390,BS417300
2. (2S,3R)-3-Hydroxybutane-1,2,3-tricarboxylate = (Z)-but-2-ene-1,2,3-tricarboxylate + H2O
   enzyme: aconitate hydratase (EC 4.2.1.3) [Homo sapiens ACO1, ACO2; Mus musculus Aco1, Aco2; Saccharomyces cerevisiae S288C ACO1; Escherichia coli K-12 acnA, acnB, prpD; Arabidopsis thaliana ACO1, ACO2, ACO3; Bacillus subtilis subsp. subtilis str. 168 citB]; 2-methylisocitrate dehydratase (EC 4.2.1.99) [Escherichia coli K-12 acnB]
   note: reversible reaction   Ref. 1: Biosci. Biotech. Biochem., 59 (11), 2013-2017, 1995; natural substrates
   ids: KEGG R04425; MetaCyc 4.2.1.99-RXN; SABIO-RK 4112; BRENDA BR471,BS18710,BS368299
3. propanoyl-CoA + H2O + oxaloacetate = (2S,3S)-2-hydroxybutane-1,2,3-tricarboxylate + CoA
   enzyme: citrate (Si)-synthase (EC 2.3.3.1) [Homo sapiens CS; Mus musculus Cs; Saccharomyces cerevisiae S288C CIT1, CIT3]; citrate synthase (unknown stereospecificity) (EC 2.3.3.16) [Saccharomyces cerevisiae S288C CIT2; Escherichia coli K-12 gltA, prpC; Arabidopsis thaliana CSY1, CSY2, CSY3, CSY4, CSY5; Bacillus subtilis subsp. subtilis str. 168 citZ, citA, mmgD]; 2-methylcitrate synthase (EC 2.3.3.5) [Escherichia coli K-12 prpC]
   note: natural substrates
   ids: KEGG R00931; MetaCyc 2-METHYLCITRATE-SYNTHASE-RXN; SABIO-RK 1249; BRENDA BR44127,BS321797,BS407305
4. (2S,3S)-2-methylcitrate = 2-methyl-trans-aconitate + H2O
   enzyme: 2-methylcitrate dehydratase (2-methyl-trans-aconitate forming) (EC 4.2.1.117); 2-methylcitrate dehydratase (EC 4.2.1.79) [Saccharomyces cerevisiae S288C PDH1; Escherichia coli K-12 prpD]
   note: natural substrates
   ids: MetaCyc RXN-8979; BRENDA BR49126
5. ATP + propanoate + CoA = AMP + diphosphate + propanoyl-CoA
   enzyme: acetate-CoA ligase (EC 6.2.1.1) [Homo sapiens ACSS1, ACSS2, ACSS3, DIP2A; Mus musculus Acss1, Acss2, Acss3, Dip2a; Saccharomyces cerevisiae S288C ACS1, ACS2; Escherichia coli K-12 acs; Arabidopsis thaliana ACS, AAE7; Bacillus subtilis subsp. subtilis str. 168 acsA]; propionate-CoA ligase (EC 6.2.1.17) [Homo sapiens ACSS1, ACSS2, ACSM3, ACSS3; Mus musculus Acss1, Acss2, Acsm3, Acss3; Escherichia coli K-12 prpE]; medium-chain acyl-CoA ligase (EC 6.2.1.2) [Homo sapiens ACSM2A, ACSM2B, ACSF2, ACSL3, ACSL6, ACSM1, ACSM3, ACSM4, ACSM5, ACSM6; Mus musculus Acsf2, Acsl3, Acsl6, Acsm1, Acsm2, Acsm3, Acsm4, Acsm5; Arabidopsis thaliana AAE11, AAE7]; phenylacetate-CoA ligase (EC 6.2.1.30) [Escherichia coli K-12 paaK]; 3-hydroxypropionyl-CoA synthase (EC 6.2.1.36); 3-(methylthio)propionyl-CoA ligase (EC 6.2.1.44)
   note: two-step reaction (see R01354+R00926); natural substrates
   ids: KEGG R00925; MetaCyc PROPIONATE--COA-LIGASE-RXN; SABIO-RK 1245; BRENDA BR68
6. 2-Methyl-trans-aconitate <=> (Z)-But-2-ene-1,2,3-tricarboxylate
   enzyme: no enzyme assigned;  (EC 5.3.3)
   note: natural substrates
   ids: MetaCyc RXN-8977
Gene names in square brackets are Swiss-Prot proteins with that EC number.